melamine degradation

Source: MetaCyc pathway diagram

Processes:
1. H+ + melamine + H2O => ammeline + ammonium
   catalysed by: TriA (inhibited by atrazine, aminoatrazine); TrzA
2. H2O + ammeline => ammelide + ammonium
   catalysed by: guanine deaminase; TriA
3. H2O + 2 H+ + ammelide => cyanurate + ammonium
   catalysed by: TrzC

Identifier: PWY-5170
